Reaction: H+ + NADPH + O2 + 7,12-Dimethylbenzo[a]anthracene <-> Unknown + H2O + NADP+ (SABIO-RK)

Homo sapiens: unspecific monooxygenase (EC 1.14.14.1), CYP1B1 (Q16678). Source: Metabolism of retinoids and arachidonic acid by human and mouse cytochrome P450 1b1 (PMID 15258110).
  - H+ + 7,12-Dimethylbenzo[a]anthracene + NADPH + O2 => NADP+ + H2O + Unknown; recombinant; pH 7.4, 37 °C; concentration(NADPH) 0.0005 M, concentration(unknown compound) 1.5e-07 M, kcat/Km(7,12-Dimethylbenzo[a]anthracene) 223.3 M^-1 s^-1, Km(7,12-Dimethylbenzo[a]anthracene) 0.0002128 M, Vmax 7.167e-12 mol/s, kcat 0.04767 s^-1, concentration(7,12-Dimethylbenzo[a]anthracene) 2.5e-05 to 0.0002 M
Mus musculus: unspecific monooxygenase (EC 1.14.14.1), Cyp1b1 (Q64429). Source: Metabolism of retinoids and arachidonic acid by human and mouse cytochrome P450 1b1 (PMID 15258110).
  - 7,12-Dimethylbenzo[a]anthracene + H+ + O2 + NADPH => Unknown + NADP+ + H2O; recombinant; pH 7.4, 37 °C; kcat/Km(7,12-Dimethylbenzo[a]anthracene) 993.3 M^-1 s^-1, Vmax 2.067e-11 mol/s, kcat 0.138 s^-1, concentration(7,12-Dimethylbenzo[a]anthracene) 5e-05 to 0.0002 M, concentration(unknown compound) 1.5e-07 M, Km(7,12-Dimethylbenzo[a]anthracene) 0.0001389 M, concentration(NADPH) 0.0005 M